Hexose metabolism in Equus zebra (Mountain zebra)

Class: Carbohydrate metabolism

Member: Hexokinase-2, gene HK2, UniProt A2PYL7, EC 2.7.1.1
  a D-hexose + ATP => a D-hexose 6-phosphate + ADP + H(+) [RHEA:22740]
  D-fructose + ATP => D-fructose 6-phosphate + ADP + H(+) [RHEA:16125]
  D-glucose + ATP => D-glucose 6-phosphate + ADP + H(+) [RHEA:17825]
  Regulation: Hexokinase activity is specifically inhibited by 2,6-disubstituted glucosamines.
  Location: Mitochondrion outer membrane; Peripheral membrane protein. Cytoplasm, cytosol
  Evidence for the pathway: by similarity
